Relations of Homo sapiens ECHS1 in PathBank, through Pathway Commons
Pathway Commons derived these pairs by rule from the database's reactions. Any PMIDs belong to those reactions, and may not test the pair.

ECHS1 catalyses a step that follows the step catalysed by ALDH4A1.
ECHS1 catalyses a step that precedes the step catalysed by ALDH1B1 [PMID 12654921, 20195903, 20490924]; ALDH4A1; CPS1; GLS2; GLUD1.